Organism: Shewanella loihica (strain ATCC BAA-1088 / PV-4)

Sub-pathway: (S)-tetrahydrodipicolinate from L-aspartate
Step 4 of 4: 4-hydroxy-tetrahydrodipicolinate reductase, gene dapB (Shew_2840), UniProt A3QGV8, EC 1.17.1.8
  (S)-2,3,4,5-tetrahydrodipicolinate + NAD(+) + H2O = (2S,4S)-4-hydroxy-2,3,4,5-tetrahydrodipicolinate + NADH + H(+) [RHEA:35323]
  (S)-2,3,4,5-tetrahydrodipicolinate + NADP(+) + H2O = (2S,4S)-4-hydroxy-2,3,4,5-tetrahydrodipicolinate + NADPH + H(+) [RHEA:35331]
  Location: Cytoplasm
  Function: Catalyzes the conversion of 4-hydroxy-tetrahydrodipicolinate (HTPA) to tetrahydrodipicolinate.
  Evidence for the pathway: by sequence model

Sub-pathway: LL-2,6-diaminopimelate from (S)-tetrahydrodipicolinate (succinylase route)
Step 1 of 3: 2,3,4,5-tetrahydropyridine-2,6-dicarboxylate N-succinyltransferase, gene dapD (Shew_2638), UniProt A3QGA6, EC 2.3.1.117
  (S)-2,3,4,5-tetrahydrodipicolinate + succinyl-CoA + H2O = (S)-2-succinylamino-6-oxoheptanedioate + CoA [RHEA:17325]
  Location: Cytoplasm
  Evidence for the pathway: by sequence model
Step 3 of 3: Succinyl-diaminopimelate desuccinylase 1, gene dapE1 (Shew_1862), UniProt A3QE30, EC 3.5.1.18
  N-succinyl-(2S,6S)-2,6-diaminopimelate + H2O = (2S,6S)-2,6-diaminopimelate + succinate [RHEA:22608]
  Cofactors: Zn(2+), Co(2+)
  Evidence for the pathway: by sequence model
Step 3 of 3: Succinyl-diaminopimelate desuccinylase 2, gene dapE2 (Shew_2793), UniProt A3QGR1, EC 3.5.1.18
  N-succinyl-(2S,6S)-2,6-diaminopimelate + H2O = (2S,6S)-2,6-diaminopimelate + succinate [RHEA:22608]
  Cofactors: Zn(2+), Co(2+)
  Function: Catalyzes the hydrolysis of N-succinyl-L,L-diaminopimelic acid (SDAP), forming succinate and LL-2,6-diaminopimelate (DAP), an intermediate involved in the bacterial biosynthesis of lysine and meso-diaminopimelic acid, an essential component of bacterial cell walls.
  Evidence for the pathway: by sequence model

Sub-pathway: DL-2,6-diaminopimelate from LL-2,6-diaminopimelate
Step 1 of 1: Diaminopimelate epimerase, gene dapF (Shew_0323), UniProt A3Q9P7, EC 5.1.1.7
  (2S,6S)-2,6-diaminopimelate = meso-2,6-diaminopimelate [RHEA:15393]
  Location: Cytoplasm
  Function: Catalyzes the stereoinversion of LL-2,6-diaminopimelate (L,L-DAP) to meso-diaminopimelate (meso-DAP), a precursor of L-lysine and an essential component of the bacterial peptidoglycan.
  Evidence for the pathway: by sequence model

Pathway: L-lysine biosynthesis via DAP pathway (amino-acid biosynthesis) in Shewanella loihica (strain ATCC BAA-1088 / PV-4).
